A compound

Properties
Formula: C12H13N3O4S2
Exact mass: 327.0347
Mol weight: 327.3793

Classification
Animal drugs in Japan > 97  Agents against pathogenic micro-organisms and parasites (except biological products and disinfectants) > 974  Antiprotozoan agents > 9749  Other antiprotozoan agents

The compound described above: Sulfamoyldapsone
KEGG compound C18387

Cross-references
CAS: 17615-73-5
PubChem: 124489061
ChEBI: 81723
